1-2-sn-glycerol-3-phosphate-C19-C19 (cpd16970) in ModelSEED biochemistry

formula C41H80O8P, charge -1, mass 731.0

BiGG pa160190, pa190190

Formed in:
- H+ + 1-Acyl-sn-glycerol 3-phosphate (branched C19:0) + 10methyl stearyoyl-ACP <=> ACP + 1-2-sn-glycerol-3-phosphate-C19-C19 (rxn13426)
- H2O + cdp diacylglycerol (C19:0, C19:0) <=> CMP + H+ + 1-2-sn-glycerol-3-phosphate-C19-C19 (rxn13431)
Consumed in:
- CTP + 1-2-sn-glycerol-3-phosphate-C19-C19 <=> PPi + cdp diacylglycerol (C19:0, C19:0) (rxn13448)